Organism: Rippkaea orientalis (strain PCC 8801 / RF-1) (Cyanothece sp. (strain PCC 8801))

Member: Elongation factor P, gene efp (PCC8801_0547), UniProt B7JVR7
  Location: Cytoplasm
  Function: Involved in peptide bond synthesis. Stimulates efficient translation and peptide-bond synthesis on native or reconstituted 70S ribosomes in vitro. Probably functions indirectly by altering the affinity of the ribosome for aminoacyl-tRNA, thus increasing their reactivity as acceptors for peptidyl transferase.
  Evidence for the pathway: by sequence model

Pathway: polypeptide chain elongation (protein biosynthesis) in Rippkaea orientalis (strain PCC 8801 / RF-1) (Cyanothece sp. (strain PCC 8801)).
